Reaction: Glutarylcarnitine [side 1] = Glutarylcarnitine [side 2]
Mass and charge balanced. Transport between compartments.
Compounds:
- Glutarylcarnitine (MNXM727452; chebi:165628), C12H21NO6, charge 0, SMILES C[N+](C)(C)C[C@H](CC(=O)[O-])OC(=O)CCCC(=O)O

The same reaction in each source database:
- BiGG: Glutaryl Carnitine [extracellular] = Glutaryl Carnitine [cytosol]
- BiGG: Glutaryl Carnitine [model boundary] = Glutaryl Carnitine [extracellular]
- VMH: glutaryl carnitine [cytosol] => glutaryl carnitine [extracellular]
- VMH: glutaryl carnitine [extracellular] => glutaryl carnitine [cytosol]

Names: Transport of Glutaryl Carnitine into the Extra Cellular Fluid; Exchange of Glutaryl Carnitine

Source identifiers: BiGG C5DCe, BiGG EX_c5dc_e, VMH C5DCe, VMH C5DCtr
MetaNetX MNXR155009
